(Gal)3 (GlcNAc)5 (LFuc)1 (Man)3 (Asn)1
KEGG glycan G04095

Properties
* Mass: 2135 (Asn)
* Composition: (Gal)3 (GlcNAc)5 (LFuc)1 (Man)3 (Asn)1

Cross-references
* CCSD
* GlyTouCan: G97970WP
* JCGGDB: JCGG-STR000073
